3beta-hydroxy-5beta-pregnane-20-one + NADPH + H(+) = 3beta,20alpha-dihydroxy-5beta-pregnane + NADP(+)
Rhea reaction RHEA:65496

Left side:
- 3beta-hydroxy-5beta-pregnane-20-one [3β-hydroxy-5β-pregnan-20-one]: CHEBI:16229; formula C21H34O2, charge 0; SMILES CC(=O)[C@H]1CC[C@H]2[C@@H]3CC[C@@H]4C[C@@H](O)CC[C@]4(C)[C@H]3CC[C@]12C
- NADPH [NADPH(4−)]: CHEBI:57783; formula C21H26N7O17P3, charge -4; SMILES NC(=O)C1=CN([C@@H]2O[C@H](COP(=O)([O-])OP(=O)([O-])OC[C@H]3O[C@@H](n4cnc5c(N)ncnc54)[C@H](OP(=O)([O-])[O-])[C@@H]3O)[C@@H](O)[C@H]2O)C=CC1
- H(+) [hydron]: CHEBI:15378; formula H, charge 1; SMILES [H+]
Right side:
- 3beta,20alpha-dihydroxy-5beta-pregnane [5β-pregnane-3β,20α-diol]: CHEBI:156526; formula C21H36O2, charge 0; SMILES C[C@H](O)[C@H]1CC[C@H]2[C@@H]3CC[C@@H]4C[C@@H](O)CC[C@]4(C)[C@H]3CC[C@]12C
- NADP(+) [NADP(3−)]: CHEBI:58349; formula C21H25N7O17P3, charge -3; SMILES NC(=O)c1ccc[n+]([C@@H]2O[C@H](COP(=O)([O-])OP(=O)([O-])OC[C@H]3O[C@@H](n4cnc5c(N)ncnc54)[C@H](OP(=O)([O-])[O-])[C@@H]3O)[C@@H](O)[C@H]2O)c1
Reaction SMILES (left to right): [H][C@]12CC[C@]3([H])[C@]([H])(CC[C@@]4(C)[C@@]3([H])CC[C@]4([H])C(C)=O)[C@@]1(C)CC[C@H](O)C2.NC(=O)C1=CN([C@@H]2O[C@H](COP(=O)([O-])OP(=O)([O-])OC[C@H]3O[C@@H](N4C=NC5=C4N=CN=C5N)[C@H](OP(=O)([O-])[O-])[C@@H]3O)[C@@H](O)[C@H]2O)C=CC1.[H+]>>[H][C@]12CC[C@]3([H])[C@]([H])(CC[C@@]4(C)[C@@]3([H])CC[C@]4([H])[C@H](C)O)[C@@]1(C)CC[C@H](O)C2.NC(=O)C1=CC=C[N+]([C@@H]2O[C@H](COP(=O)([O-])OP(=O)([O-])OC[C@H]3O[C@@H](N4C=NC5=C4N=CN=C5N)[C@H](OP(=O)([O-])[O-])[C@@H]3O)[C@@H](O)[C@H]2O)=C1
Status: approved, chemically balanced.
Gene Ontology function: GO:0004090 carbonyl reductase (NADPH) activity
Specific form of: a secondary alcohol + NADP(+) = a ketone + NADPH + H(+) (RHEA:19257)

Enzymes curated in Swiss-Prot (4 proteins, 4 organisms):
- Homo sapiens (Human): AKR1C1, Aldo-keto reductase family 1 member C1 (Q04828; physiological direction left-to-right; experimental; PMID:10998348)
- Macaca fascicularis (Crab-eating macaque) (Cynomolgus monkey): AKR1C1, Aldo-keto reductase family 1 member C1 (Q95JH7; physiological direction left-to-right; by similarity)
- Macaca fuscata fuscata (Japanese macaque): AKR1C1, Aldo-keto reductase family 1 member C1 (Q95JH6; physiological direction left-to-right; by similarity)
- Pongo abelii (Sumatran orangutan) (Pongo pygmaeus abelii): AKR1C1, Aldo-keto reductase family 1 member C1 (Q5REQ0; physiological direction left-to-right; by similarity)

Literature: PMID:10998348
